A biosynthetic gene cluster
Organism: Streptomyces sp. (NCBI taxon 1931)
Biosynthetic class: PKS
Locus: MG947597.1
Annotation: completeness unknown, quality questionable.

Genes, in cluster order
- AWW87413.1 (212 aa, + strand): TetR family transcriptional regulator. predicted role: regulatory
- AWW87414.1 (417 aa, + strand): FAD-binding monooxygenase. predicted role: other
- AWW87415.1 (266 aa, - strand): methyltransferase. predicted role: other
- rdmA (AWW87416.1; 285 aa, + strand): XRE family transcriptional regulator
- rdmB (AWW87417.1; 255 aa, + strand): S-adenosyl methyltransferase. predicted role: other
- rdmC (AWW87418.1; 217 aa, - strand): putative LuxR family two-component system response regulator. predicted role: regulatory
- rdmD (AWW87419.1; 110 aa, - strand): putative two-component system sensor kinase
- rdmE (AWW87420.1; 409 aa, - strand): putative two-component system sensor kinase. predicted role: regulatory
- rdmF (AWW87421.1; 232 aa, + strand): LuxR family transcriptional regulator
- rdmG (AWW87422.1; 4995 aa, + strand): type I polyketide synthase. predicted role: biosynthetic; domain order PKS_KS(Modular-KS) - PKS_AT - PKS_PP - PKS_KS(Modular-KS) - PKS_AT - PKS_DH - PKS_ER - PKS_KR - PKS_PP - PKS_KS(Modular-KS) - PKS_AT - PKS_DH - PKS_KR - ACP - PKS_Docking_Cterm
- rdmH (AWW87423.1; 6439 aa, + strand): type I polyketide synthase. predicted role: biosynthetic; domain order PKS_KS(Modular-KS) - PKS_AT - PKS_DH - PKS_KR - PKS_PP - PKS_KS(Modular-KS) - PKS_AT - PKS_KR - ACP - PKS_KS(Modular-KS) - PKS_AT - PKS_KR - ACP - PKS_KS(Modular-KS) - PKS_AT - PKS_KR - PKS_PP - PKS_Docking_Cterm
- rdmI (AWW87424.1; 9532 aa, + strand): type I polyketide synthase. predicted role: biosynthetic; domain order PKS_Docking_Nterm - PKS_KS(Modular-KS) - PKS_AT - PKS_KR - ACP - PKS_KS(Modular-KS) - PKS_AT - PKS_KR - ACP - PKS_KS(Modular-KS) - PKS_AT - PKS_KR - ACP - PKS_KS(Modular-KS) - PKS_AT - PKS_KR - ACP - PKS_KS(Modular-KS) - PKS_AT - PKS_KR - ACP - PKS_KS(Modular-KS) - PKS_AT - PKS_DH - PKS_KR - ACP - PKS_Docking_Cterm
- rdmJ (AWW87425.1; 7251 aa, + strand): polyketide synthase. predicted role: biosynthetic; domain order PKS_Docking_Nterm - PKS_KS(Modular-KS) - PKS_AT - PKS_DH - PKS_KR - PKS_PP - PKS_KS(Modular-KS) - PKS_AT - PKS_DH - PKS_KR - PKS_PP - PKS_KS(Modular-KS) - PKS_AT - PKS_DH - PKS_KR - PKS_PP - PKS_KS(Modular-KS) - PKS_AT - PKS_DH - PKS_KR - PKS_PP - Thioesterase
- rdmK (AWW87426.1; 497 aa, + strand): MFS transporter. predicted role: transport
- rdmL (AWW87427.1; 397 aa, + strand): Ferritin
- rdmM (AWW87428.1; 171 aa, + strand): thioesterase
- rdmN (AWW87429.1; 575 aa, + strand): CoA ligase. predicted role: biosynthetic, additional; domain order AMP-binding
- AWW87430.1 (175 aa, + strand): hypothetical protein
- AWW87431.1 (206 aa, - strand): hypothetical protein. predicted role: regulatory
- AWW87432.1 (360 aa, - strand): hypothetical protein. predicted role: regulatory

References: PMID 29914489, doi:10.1039/c4ra15415k, doi:10.1186/s12934-018-0943-6

This cluster makes reedsmycin A, reedsmycin B, reedsmycin C, reedsmycin D and 1 more (MIBiG BGC0001755).

Compounds
- reedsmycin A: C36H58O10, 650.8500 Da; class Macrocyclic polyketide; SMILES CCC(C)C1OC(=O)/C=C/C=C/C=C/C=C/C=C/CC(O)CC(O)CC(O)CC(O)CC(O)CC(O)CC(O)CC(O)/C=C/C1C; structure evidence: NMR [doi:10.1039/c4ra15415k, doi:10.1186/s12934-018-0943-6]; database ids npatlas:NPA028429
- reedsmycin B: C36H58O10, 650.8500 Da; class Macrocyclic polyketide; SMILES CCC(C)C1OC(=O)/C=C/C=C/C=C\C=C\C=C\CC(O)CC(O)CC(O)CC(O)CC(O)CC(O)CC(O)CC(O)/C=C/C1C; structure evidence: NMR [doi:10.1186/s12934-018-0943-6, doi:10.1039/c4ra15415k]; database ids npatlas:NPA028430
- reedsmycin C: C36H58O10, 650.8500 Da; class Macrocyclic polyketide; SMILES CCC(C)C1OC(=O)C=C/C=C/C=C/C=C/C=C/CC(O)CC(O)CC(O)CC(O)CC(O)CC(O)CC(O)CC(O)/C=C/C1C; structure evidence: NMR [doi:10.1039/c4ra15415k, doi:10.1186/s12934-018-0943-6]; database ids npatlas:NPA028431
- reedsmycin D: C36H58O10, 650.8500 Da; class Macrocyclic polyketide; SMILES CCC(C)C1OC(=O)C=C/C=C/C=C/C=C/C=C\CC(O)CC(O)CC(O)CC(O)CC(O)CC(O)CC(O)CC(O)/C=C/C1C; structure evidence: NMR [doi:10.1039/c4ra15415k, doi:10.1186/s12934-018-0943-6]; database ids npatlas:NPA028432
- reedsmycin E: C36H58O10, 650.8500 Da; class Macrocyclic polyketide; SMILES CCC(C)C1OC(=O)/C=C/C=C\C=C\C=C/C=C/CC(O)CC(O)CC(O)CC(O)CC(O)CC(O)CC(O)CC(O)/C=C/C1C; structure evidence: NMR [doi:10.1039/c4ra15415k, doi:10.1186/s12934-018-0943-6]; database ids npatlas:NPA028433